IKZF5: pathway-derived functional interactions
Reactome functional interaction network. Organism: Homo sapiens.

IKZF5 is acted on by [expression control] ZBTB33.